7,8-dihydroneopterin triphosphate biosynthesis in Azorhizobium caulinodans (strain ATCC 43989 / DSM 5975 / JCM 20966 / LMG 6465 / NBRC 14845 / NCIMB 13405 / ORS 571)

Class: Cofactor biosynthesis

Sub-pathway: 7,8-dihydroneopterin triphosphate from GTP
Step 1 of 1: GTP cyclohydrolase 1, gene folE (AZC_0942), UniProt A8HUG2, EC 3.5.4.16
  GTP + H2O = 7,8-dihydroneopterin 3'-triphosphate + formate + H(+) [RHEA:17473]
  Evidence for the pathway: by sequence model
